Mouse Pfkm
GO-CAM causal activity model. Organism: Mus musculus.

Activities:
1. 6-phosphofructokinase activity, enabled by Pfkm [direct assay: PMID 19889946]
   part of: glycolytic process (occurs in sperm) [PMID 19889946]

Gene products: Pfkm